LBR deficiency
KEGG variant 3930v1, Homo sapiens
Type: Loss of function
Gene: LBR  delta(14)-sterol reductase LBR

Variations
mutations; OmimVar: 600024

Networks
Cholesterol biosynthesis (nt06034)
Cytoskeleton in muscle cells (nt06539)

Diseases
Pelger-Huet anomaly (H00234)
HEM skeletal dysplasia (H00447)
Reynolds syndrome (H01133)
Rhizomelic skeletal dysplasia with or without Pelger-Huet anomaly (H02732)

References
Waterham HR et al. Autosomal recessive HEM/Greenberg skeletal dysplasia is caused by 3 beta-hydroxysterol delta 14-reductase deficiency due to mutations in the lamin B receptor gene. Am J Hum Genet 72:1013-7 (2003) doi:10.1086/373938
Tsai PL et al. The Lamin B receptor is essential for cholesterol synthesis and perturbed by disease-causing mutations. Elife 5:e16011 (2016) doi:10.7554/eLife.16011
Gaudy-Marqueste C et al. LBR mutation and nuclear envelope defects in a patient affected with Reynolds syndrome. J Med Genet 47:361-70 (2010) doi:10.1136/jmg.2009.071696
Borovik L et al. Pelger-huet anomaly and a mild skeletal phenotype secondary to mutations in LBR. Am J Med Genet A 161A:2066-73 (2013) doi:10.1002/ajmg.a.36019
